Thermodynamics of the reactions of orotate phosphoribosyltransferase (EC 2.4.2.10), NIST TECRDB

orotidine 5 '-phosphate(aq) + pyrophosphate(aq) = orotate(aq) + 5-phospho--D-ribose 1-diphosphate(aq)
  90BHA/VIN Method: radioactivity.
  - K' 9.3, T 303.15 K, pH 8, rating B
orotidine 5'-phosphate(aq) + pyrophosphate(aq) = orotate(aq) + 5-phospho--D-ribose 1-diphosphate(aq)
  Traut T.W.; Jones M.E.; J. Biol. Chem.; 252 8374 (1977). Method: TLC and radioactivity. Buffer: Tris (0.02 mol dm-3) + HCl.
  - K' 14, T 310.15 K, pH 7.4, rating B
orotidine 5'-phosphate(aq) + pyrophosphate(aq) = orotate(aq) + 5-phospho--D-ribose 1-diphosphate(aq)
  Lieberman I.; Kornberg A.; Simms E.S.; J. Biol. Chem.; 215 403 (1955). Method: spectrophotometry. Buffer: Tris (0.02 mol dm-3).
  - K' 8.3, T 303.15 K, pH 8, rating C
orotidine 5'-phosphate(aq) + pyrophosphate(aq) = orotate(aq) + 5-phospho--D-ribose 1-diphosphate(aq)
  Victor J.; Greenberg L.B.; Sloan D.L.; J. Biol. Chem.; 254 2647 (1979). Method: spectrophotometry. Buffer: Tris (0.050 mol dm-3) + HCl.
  - K' 2, T 298.15 K, pH 8, rating C
orotidine 5'-phosphate(aq) + pyrophosphate(aq) = orotate(aq) + 5-phospho--D-ribose 1-diphosphate(aq)
  Tavares A.; Lee C.S.; O'Sullivan W.J.; Biochim. Biophys. Acta; 913 279 (1987). Method: NMR. Buffer: Hepes (0.025 mol dm-3) + KOH.
  - K' 1.4, T 301.15 K, pH 8, rating B